Operon: malEFGH
Species: Escherichia coli K-12 MG1655
Database: RegulonDB 14.5
Location: 4242531-4246419, reverse strand
Promoter sequences: the transcription start is the capital letter

Genes in order:
1. malE (b4034): maltose ABC transporter periplasmic binding protein
2. malF (b4033): maltose ABC transporter membrane subunit MalF
3. malG (b4032): maltose ABC transporter membrane subunit MalG
4. malH (b4807): small regulatory RNA MalH

Transcription units:
- malE, malF, malG, malH, from promoter malEp (sigma70), start -45 from malE, sequence cggtggggcgtaggggcaaggaggatggaaagaggttgccgtataaagaaactagagtccGtttaggtgttttcacgagca; activated by H-NS, StpA, MalT-maltotriose-ATP, CRP-cyclic-AMP, Fis; repressed by DNA-binding transcriptional regulator CreB-phosphorylated; ends at a mapped terminator. Strong evidence, PMID 2836810, 31208335, 31186337, 31992590.
